Candidate Homo sapiens genes, from OCR of the figure and alias matching: ATG5, ATG7, CCND2, BAX

Caption: Anticancer effects of 18-GA in autophagy-apoptosis modulation in neuroblastoma cells. 18-GA encouraged caspase-induced apoptosis by depolarizing the mitochondria membrane potential (MMP). 18-GA also induced early autophagy through Atg5 and Atg7 activation and converted LC3I to LC3II. The autophagy inhibitor, 3-MA, inhibited 18-GA-mediated autophagy. Nonetheless, 18-GA caused the downregulation of ERK1/2, JNK, and cyclinD1 protein and the upregulation of p38 MAPK, which activated apoptosis in neuroblastoma cancer.
Paper: Phytochemicals as a Complement to Cancer Chemotherapy: Pharmacological Modulation of the Autophagy-Apoptosis Pathway. Md. Ataur Rahman, et al. Front Pharmacol. 2021;12:639628. PMC8138161, F4
Pathway figure: Phytochemicals as a Complement to Cancer Chemotherapy: Pharmacological Modulation of the Autophagy-Apoptosis Pathway
